One subsystem of OptFlux repository model iJK849, a genome-scale metabolic model of an organism that the file does not name: 6 reactions.

1. aspartate oxidase, EC 1.4.3.22, 1.4.3.6
   asp + O2 => imns + H+ + h2o2  (cytosol)

2. quinolinate synthase
   imns + gp => Phosphate + 2 H2O + qt  (cytosol)

3. NRN
   qn + 2 H+ + prpp => CO2 + Diphosphate + nrn  (cytosol)

4. NAD nucleosidase, EC 3.2.2.5, 3.2.2.6, 3.5.1.-
   ATP C10H12N5O13P3 + nrn => Diphosphate + nadn  (cytosol)

5. NADB
   Ammonia + ATP C10H12N5O13P3 + nadn => AMP C10H12N5O7P + Diphosphate + Nicotinamide adenine dinucleotide + H+  (cytosol)

6. NADB2
   gln + ATP C10H12N5O13P3 + nadn => gly + AMP C10H12N5O7P + Diphosphate + Nicotinamide adenine dinucleotide + 2 H+  (cytosol)

Subsystem: NAD biosynthesis I (from aspartate)